A compound

Properties
- Formula: C10H13NO6S
- Exact mass: 275.0464
- Mol weight: 275.28

Reactions
- 3'-Phosphoadenylyl sulfate + L-Tyrosine methyl ester <=> Adenosine 3',5'-bisphosphate + this compound (R04213, EC 2.8.2.9)

Name of this compound: L-Tyrosine methyl ester 4-sulfate
KEGG compound C04201

Cross-references
- PubChem: 6874
- ChEBI: 18103
- J-GLOBAL: J2.747.626K
